Automatic matches of the figure's words to Homo sapiens gene names (unchecked): NOS3, NOS2, NOS1

Caption: Schematic illustrations of pathways for arginine metabolism. The main metabolism pathway includes several important enzymes: NOS that converts Arg to Cit and NO; arginase that converts Arg to Orn; ornithine transcarbamylase that converts Orn to Cit and further to Arg via arginosuccinate; PRMT that transfers methyl to Arg residues in protein; DDAH that hydrolyses ADMA to Cit and dimethylamine. The first 3 enzymes are main part of the normal pathway, whereas the last 2 comprised the methylation pathway. ADMA = asymmetric dimethylarginine, Arg = arginine, Cit = citrulline, DDAH = dimethylarginine dimethylaminohydrolase, NMMA = NG-monomethylarginine, NO = nitric oxide, NOS = nitric oxide synthase, Orn = ornithine, PRMT = protein arginine methyltransferase, SDMA = symmetric dimethylarginine.
Paper: Arginine methylation dysfunction increased risk of acute coronary syndrome in coronary artery disease population. Shengyu Zhang, et al. Medicine (Baltimore). 2017 Feb;96(7):e6074. PMC5319503, F1
Pathway figure: Schematic illustrations of pathways for arginine metabolism
